Compound: Methyl tert-butyl ether
KEGG compound C11344
Also called: tert-Butyl methyl ether

[Properties]
* Formula: C5H12O
* Exact mass: 88.0888
* Mol weight: 88.15

[Cross-references]
* CAS: 1634-04-4
* PubChem: 13519
* NIKKAJI: J27.142J
